Equation: tryptamine + AH2 + O2 = 4-hydroxytryptamine + A + H2O
Left side:
- tryptamine [tryptaminium]: CHEBI:57887; formula C10H13N2, charge 1; SMILES [NH3+]CCc1c[nH]c2ccccc12
- AH2 [hydrogen donor]: CHEBI:17499; formula H2R, charge 0; SMILES [H]*[H]
- O2 [dioxygen]: CHEBI:15379; formula O2, charge 0; SMILES O=O
Right side:
- 4-hydroxytryptamine [4-hydroxytryptamine(1+)]: CHEBI:139069; formula C10H13N2O, charge 1; SMILES [NH3+]CCc1c[nH]c2cccc(O)c12
- A [hydrogen acceptor]: CHEBI:13193; formula R, charge 0; SMILES *
- H2O [water]: CHEBI:15377; formula H2O, charge 0; SMILES O
Reaction SMILES (left to right): [NH3+]CCC1=CNC2=C1/C=C\C=C/2.[H]*[H].O=O>>[NH3+]CCC1=CNC2=C1/C(O)=C\C=C/2.*.[H]O[H]
Status: approved, chemically balanced.

Enzymes curated in Swiss-Prot (2 proteins, 2 organisms):
- Psilocybe cubensis (Psychedelic mushroom) (Stropharia cubensis): psiH (P0DPA7; physiological direction left-to-right; experimental; PMID:28763571)
- Psilocybe cyanescens: psiH (A0A286LF02; physiological direction left-to-right; by similarity)

Literature: PMID:28763571

Enzyme classification: EC 1.14.99.59, tryptamine 4-monooxygenase
Gene Ontology function: GO:0140382 tryptamine 4-monooxygenase activity
Cross-references: MetaCyc RXN-19089; KEGG R11912
Rhea entry RHEA:15865.
